Hk2: innate immunity interactions
Curated in InnateDB. Organism: Mus musculus.

Eed interacts with Hk2 (physical association). coimmunoprecipitation, stem cell, embryo, PMID 24457600; affinity chromatography technology, PMID 24457600
Irf4 interacts with Hk2 (physical association; Hk2 dna). chromatin immunoprecipitation assay, CD8-positive, alpha-beta T cell, spleen, PMID 24056747